TCA cycle in an organism that the file does not name
Subsystem of OptFlux repository model iAP358, a genome-scale metabolic model of an organism that the file does not name. It holds 8 reactions.

reaction | equation | compartment | EC | gene rule | PMID
icd | isocitrate + NADP(+) → CO2 + 2-oxoglutarate + H(+) + NADPH | cytoplasm | - | - | -
unk | CoA + 2-oxoglutarate + NAD(+) → CO2 + succinyl-CoA + H(+) + NADH | cytoplasm | - | - | -
unk | succinyl-CoA + ADP + phosphate ⇌ CoA + ATP + succinate | cytoplasm | - | - | -
frdC | succinate + FAD ⇌ FADH(2) + fumarate | cytoplasm | - | - | -
unk | H2O + fumarate ⇌ (S)-malate | cytoplasm | - | - | -
unk | (S)-malate + NAD(+) ⇌ H(+) + NADH + oxaloacetate | cytoplasm | - | - | -
gltA | acetyl-CoA + H2O + oxaloacetate ⇌ CoA + citrate | cytoplasm | - | - | -
citB | citrate ⇌ isocitrate | cytoplasm | - | - | -